Organism: Pongo pygmaeus (Bornean orangutan)

Member: Succinate-semialdehyde dehydrogenase, mitochondrial, gene ALDH5A1, UniProt Q6A2H2, EC 1.2.1.24
  succinate semialdehyde + NAD(+) + H2O = succinate + NADH + 2 H(+) [RHEA:13217]
  Regulation: Redox-regulated. Inhibited under oxidizing conditions (By similarity).
  Location: Mitochondrion

Pathway: 4-aminobutanoate degradation (amino-acid degradation) in Pongo pygmaeus (Bornean orangutan).
